Protoporphyrin-IX biosynthesis in Sodalis glossinidius (strain morsitans)

Class: Porphyrin-containing compound metabolism

Sub-pathway: 5-aminolevulinate from L-glutamyl-tRNA(Glu)
Step 1 of 2: Glutamyl-tRNA reductase, gene hemA (SG1877), UniProt Q2NRS3, EC 1.2.1.70
  (S)-4-amino-5-oxopentanoate + tRNA(Glu) + NADP(+) = L-glutamyl-tRNA(Glu) + NADPH + H(+) [RHEA:12344]
  Evidence for the pathway: by sequence model
Step 2 of 2: Glutamate-1-semialdehyde 2,1-aminomutase, gene hemL (SG0500), UniProt Q2NVQ0, EC 5.4.3.8
  (S)-4-amino-5-oxopentanoate = 5-aminolevulinate [RHEA:14265]
  Cofactors: pyridoxal 5'-phosphate
  Location: Cytoplasm
  Evidence for the pathway: by sequence model

Sub-pathway: coproporphyrinogen-III from 5-aminolevulinate
Step 4 of 4: Uroporphyrinogen decarboxylase, gene hemE (SG0138), UniProt Q2NWR2, EC 4.1.1.37
  uroporphyrinogen III + 4 H(+) = coproporphyrinogen III + 4 CO2 [RHEA:19865]
  Location: Cytoplasm
  Evidence for the pathway: by sequence model

Sub-pathway: protoporphyrinogen-IX from coproporphyrinogen-III (O2 route)
Step 1 of 1: Oxygen-dependent coproporphyrinogen-III oxidase, gene hemF (SG1712), UniProt Q2NS88, EC 1.3.3.3
  coproporphyrinogen III + O2 + 2 H(+) = protoporphyrinogen IX + 2 CO2 + 2 H2O [RHEA:18257]
  Cofactors: a divalent metal cation
  Location: Cytoplasm
  Function: Involved in the heme biosynthesis. Catalyzes the aerobic oxidative decarboxylation of propionate groups of rings A and B of coproporphyrinogen-III to yield the vinyl groups in protoporphyrinogen-IX.
  Evidence for the pathway: by sequence model
